Vanillyl alcohol (cpd03758) in ModelSEED biochemistry

formula C8H10O3, charge 0, mass 154.0; SMILES COc1cc(CO)ccc1O; InChIKey ZENOXNGFMSCLLL-UHFFFAOYSA-N

Synonyms: 4-(hydroxymethyl)-2-methoxyphenol; 4-Hydroxy-3-methoxy-benzenemethanol; 4-Hydroxy-3-methoxybenzenemethanol; 4-Hydroxy-3-methoxybenzyl alcohol; 4-hydroxy-3-methoxy-benzenemethanol; 4-hydroxy-3-methoxybenzenemethanol; 4-hydroxy-3-methoxybenzyl alcohol

KEGG C06317; MetaCyc VANILLYL-ALCOHOL; ChEBI 18353

Consumed in:
- O2 + Vanillyl alcohol => H2O2 + Vanillin (rxn02065, EC 1.1.3.38)
- NADP + Vanillyl alcohol <=> NADPH + H+ + Vanillin (rxn59004)